One subsystem of iB21_1397, a genome-scale metabolic model of Escherichia coli BL21(DE3): 3 reactions and 3 genes.

reaction | equation | compartment | EC | gene rule | PMID
Piperideine dehydrogenase | 2 H2O + NAD+ + Piperideine => 5-Aminopentanoate + H+ + NADH | cytosol | 1.5.1 | garR | -
Glutarate-semialdehyde:NAD+ oxidoreductase | H2O + NAD+ + 5-Oxopentanoate <=> Glutarate + 2 H+ + NADH | cytosol | 1.2.1.20 | gabD | -
Glutaryl-CoA synthetase | ATP + CoA + Glutarate => ADP + Glutaryl-CoA mitochondria + Phosphate | cytosol | 6.2.1.6 | sucD | -

Genes: garR, gabD, sucD

Subsystem: Lysine Metabolism